Eef2: innate immunity interactions
Curated in InnateDB. Organism: Mus musculus.

- Eed physically associates with Eef2 (physical association). coimmunoprecipitation, stem cell, embryo, PMID 24457600